ModelSEED biochemistry: EC 1.16.1

31 reactions.

NADH + Cu2+ => NAD + H+ + Cu(I)
  R170-RXN.c, rxn20675; EC 1.16.1.-; dG'0 -14.4 +/- 1.5 kcal/mol (dGPredictor); MetaCyc R170-RXN; not balanced as written (CI:1)
NADH + Cu2+ => NAD + H+ + Cu(I)
  R170-RXN.p, rxn20676; EC 1.16.1.-; dG'0 -14.4 +/- 1.5 kcal/mol (dGPredictor); MetaCyc R170-RXN; not balanced as written (CI:1); obsolete duplicate of rxn20675
NADH + 2 Cu2+ => NAD + H+ + 2 Cu(I)
  unnamed reaction, rxn44624; EC 1.16.1.-; dG'0 -14.4 +/- 1.5 kcal/mol (dGPredictor); MetaCyc R170-RXN; Rhea 66848, 66849, 66850, 66851
NADPH + Hg2+ => NADP + H+ + Hg
  Hg:NADP+ oxidoreductase, rxn02021; EC 1.16.1.1; dG'0 -14.4 +/- 1.5 kcal/mol (dGPredictor); KEGG R02807; MetaCyc MERCURY-II-REDUCTASE-RXN; Rhea 23856, 23857, 23858, 23859; also called mer A; mercurate(II) reductase; mercuric ion reductase; mercuric reductase
NAD + Transferrin[Fe(II)]2 <=> NADH + H+ + Transferrin[Fe(III)]2
  Transferrin[Fe(II)]2:NAD+ oxidoreductase, rxn06598; EC 1.16.1.2; KEGG R04123; not balanced as written (CPDFORMERROR)
NAD + Reduced-Transferrins <=> NADH + H+ + Oxidized-Transferrins
  diferric-transferrin reductase, rxn19479; EC 1.16.1.2; MetaCyc DIFFERIC-TRANSFERRIN-REDUCTASE-RXN; also called NADH diferric transferrin reductase; diferric transferrin reductase; transferrin reductase; transferrin[Fe(II)]2:NAD+ oxidoreductase; not balanced as written (CPDFORMERROR)
NADH + H+ + Transferrin[Fe(III)]2 <=> NAD + Transferrin[Fe(II)]2
  transferrin[Fe(II)]2:NAD+ oxidoreductase, rxn35410; EC 1.16.1.2; KEGG R04123; not balanced as written (CPDFORMERROR); obsolete duplicate of rxn06598
NADH + 2 H+ + 2 Aquacobalamin => 2 H2O + NAD + 2 Vitamin B12r
  NADH:cob(III)alamine oxidoreductase, rxn00072; EC 1.16.1.3; KEGG R00097; MetaCyc AQUACOBALAMIN-REDUCTASE-RXN; not balanced as written (MI:-:-2/H:1|CI:3)
NAD + 2 Vitamin B12r <=> NADH + 2 Aquacobalamin
  NADH-linked aquacobalamin reductase, rxn19173; EC 1.16.1.3; MetaCyc AQUACOBALAMIN-REDUCTASE-RXN; also called B12a reductase; NADH2:cob(III)alamin oxidoreductase; aquacobalamin reductase; aquocobalamin reductase; not balanced as written (MI:-:-2/H:3/O:2|CI:1)
NAD + 2 Cbl <=> NADH + 2 Vitamin B12r
  cob(I)alamin:NAD+ oxidoreductase, rxn00074; EC 1.16.1.4; KEGG R00099; MetaCyc COBIIALAMIN-REDUCTASE-RXN; Rhea 17481, 17482, 17483, 17484; also called B12r reductase; NADH2:cob(II)alamin oxidoreductase; NADH:cob(II)alamin oxidoreductase; cob(II)alamin reductase; not balanced as written (MI:-:-2/H:1|CI:1)
NADPH + 2 H+ + 2 Aquacobalamin => 2 H2O + NADP + 2 Vitamin B12r
  cob(II)alamin:NADP+ oxidoreductase, rxn00080; EC 1.16.1.5; KEGG R00107; MetaCyc AQUACOBALAMIN-REDUCTASE-NADPH-RXN; also called NADPH:aquacob(III)alamin oxidoreductase; not balanced as written (MI:-:2/H:-1|CI:-3)
NADP + 2 Vitamin B12r <=> NADPH + 2 Aquacobalamin
  NADPH-linked aquacobalamin reductase, rxn19172; EC 1.16.1.5; MetaCyc AQUACOBALAMIN-REDUCTASE-NADPH-RXN; also called NADPH2:aquacob(III)alamin oxidoreductase; aquacobalamin (reduced nicotinamide adenine dinucleotide phosphate) reductase; aquacobalamin reductase (NADPH); cob(II)alamin:NADP+ oxidoreductase; not balanced as written (MI:-:-2/H:3/O:2|CI:1)
NADP + HCN + Cbl => NADPH + Dicopac
  NADPH:cyanocob(III)alamin oxidoreductase (cyanide-eliminating), rxn02151; EC 1.16.1.6; KEGG R02999; MetaCyc 1.6.99.12-RXN; also called CN-eliminating); NADPH2:cyanocob(III)alamin oxidoreductase (cyanide-eliminating); cob(I)alamin, cyanide:NADP+ oxidoreductase; cyanocobalamin reductase; not balanced as written (CI:-1)
NADP + HCN + Cbl => NADPH + Dicopac
  cyanocobalamin reductase (cyanide-eliminating), rxn17259; EC 1.16.1.6; KEGG R02999; MetaCyc 1.6.99.12-RXN; also called CN-eliminating); NADPH2:cyanocob(III)alamin oxidoreductase (cyanide-eliminating); NADPH:cyanocob(III)alamin oxidoreductase (cyanide-eliminating); cob(I)alamin, cyanide:NADP+ oxidoreductase; not balanced as written (CI:-1); obsolete duplicate of rxn02151
NADP + 2 HCN + 2 CPD-20917 <=> NADPH + 2 H+ + 2 Dicopac + 2 RH
  unnamed reaction, rxn44045; EC 1.16.1.6; MetaCyc 1.6.99.12-RXN; not balanced as written (MI:-:4/H:1|CI:-3)
NADH + 2 Fe+3 => NAD + H+ + 2 Fe+2
  Fe2+:NAD+ oxidoreductase, rxn00068; EC 1.16.1.7; KEGG R00092; MetaCyc FERRIC-CHELATE-REDUCTASE-RXN; also called Fe(II):NAD+ oxidoreductase; Ferric-chelate reductase; NADH2:Fe3+ oxidoreductase; NADH:Fe2+ oxidoreductase
NADH + 2 Fe+3 => NAD + H+ + 2 Fe+2
  ferric-chelate reductase, rxn27853; EC 1.16.1.7; KEGG R00092; MetaCyc FERRIC-CHELATE-REDUCTASE-RXN; also called Fe(II):NAD+ oxidoreductase; Fe2+:NAD+ oxidoreductase; NADH2:Fe3+ oxidoreductase; NADH:Fe2+ oxidoreductase; obsolete duplicate of rxn00068, rxn32326, rxn32328, rxn32703
NADH + 2 Fe+3 => NAD + H+ + 2 Fe+2
  Ferric-chelate reductase, rxn32326; EC 1.16.1.7; KEGG R00092; MetaCyc FERRIC-CHELATE-REDUCTASE-RXN; also called Fe(II):NAD+ oxidoreductase; Fe2+:NAD+ oxidoreductase; NADH2:Fe3+ oxidoreductase; NADH:Fe2+ oxidoreductase; obsolete duplicate of rxn00068, rxn27853, rxn32328, rxn32703
NADH + 2 Fe+3 => NAD + H+ + 2 Fe+2
  Ferric-chelate reductase, rxn32328; EC 1.16.1.7; KEGG R00092; MetaCyc FERRIC-CHELATE-REDUCTASE-RXN; also called Fe(II):NAD+ oxidoreductase; Fe2+:NAD+ oxidoreductase; NADH2:Fe3+ oxidoreductase; NADH:Fe2+ oxidoreductase; obsolete duplicate of rxn00068, rxn27853, rxn32326, rxn32703
NADH + 2 Fe+3 => NAD + H+ + 2 Fe+2
  Ferric-chelate reductase, rxn32703; EC 1.16.1.7; KEGG R00092; MetaCyc FERRIC-CHELATE-REDUCTASE-RXN; also called Fe(II):NAD+ oxidoreductase; Fe2+:NAD+ oxidoreductase; NADH2:Fe3+ oxidoreductase; NADH:Fe2+ oxidoreductase; obsolete duplicate of rxn00068, rxn27853, rxn32326, rxn32328
NAD + H+ + 2 Fe2-siderophores <=> NADH + 2 Cytochromes-CL-Red
  unnamed reaction, rxn42630; EC 1.16.1.7; MetaCyc FERRIC-CHELATE-REDUCTASE-RXN
NADPH + S-Adenosyl-L-methionine + [Methionine synthase]-cob(I)alamin <=> NADP + S-Adenosyl-homocysteine + H+ + [Methionine synthase]-methylcob(I)alamin
  [methionine, rxn06872; EC 1.16.1.8; also called oxidoreductase; synthase]-methylcob(I)alamin,S-adenosylhomocysteine:NADP+; not balanced as written (CI:1)
NADPH + 2 S-Adenosyl-L-methionine + 2 [Methionine synthase]-cob(I)alamin <=> NADP + 2 S-Adenosyl-homocysteine + H+ + 2 [Methionine synthase]-methylcob(I)alamin
  [methionine synthase]-methylcob(I)alamin,S-adenosylhomocysteine:NADP+ oxidoreductase, rxn13985; EC 1.16.1.8; KEGG R05182; also called [methioninesynthase]-methylcob(I)alamin,S-adenosylhomocysteine:NADP+oxidoreductase
NADP + 2 S-Adenosyl-homocysteine + H+ + 2 METHIONINE-SYNTHASE-METHYLCOBALAMIN <=> NADPH + 2 S-Adenosyl-L-methionine + 2 Methionine-synthase-cob-II-alamins
  methionine synthase cob(II)alamin reductase (methylating), rxn17411; EC 1.16.1.8; MetaCyc 2.1.1.135-RXN; also called [methionine synthase] reductase; [methionine synthase]-cobalamin methyltransferase (cob(II)alamin reducing); [methionine synthase]-methylcob(I)alamin,S-adenosylhomocysteine:NADP+ oxidoreductase; methionine synthase reductase
NADP + 2 S-Adenosyl-homocysteine + 2 METHIONINE-SYNTHASE-METHYLCOBALAMIN <=> NADPH + 2 S-Adenosyl-L-methionine + 2 METHIONINE-SYNTHASE-COBALAMIN + Methionine-synthase-cob-I-alamins
  [Methionine synthase] reductase, rxn27474; EC 1.16.1.8; not balanced as written (CPDFORMERROR)
NADPH + S-Adenosyl-L-methionine <=> NADP + S-Adenosyl-homocysteine + METHIONINE-SYNTHASE-METHYLCOBALAMIN + Methionine-synthase-cob-II-alamins
  Methionine synthase reductase, rxn27501; EC 1.16.1.8; also called Methionine synthase cob(II)alamin reductase (methylating); [Methionine synthase]-cobalamin methyltransferase (cob(II)alamin reducing); not balanced as written (MI:C:136/Co:2/H:191/N:32/O:30/P:2/R:4|CI:2)
NADPH + 2 Fe+3 => NADP + H+ + 2 Fe+2
  Fe(II):NADP+ oxidoreductase, rxn16383; EC 1.16.1.9; KEGG R09541
NADP + H+ + 2 Fe+2 + 2 Siderophore <=> NADPH + 2 Fe-siderophores
  ferric chelate reductase (ambigous), rxn26432; EC 1.16.1.9; MetaCyc RXN0-6555; also called Fe(II):NADP+ oxidoreductase; NADPH:Fe3+-EDTA reductase; ferric reductase, NADPH-dependent; ferric-chelate reductase (NADPH)
NADPH + 11 H+ + 2 ferric 2,3-dihydroxybenzoylserine => NADP + 2 Fe+2 + 2 (2,3-dihydroxybenzoylserine)3
  RXN0-6941.c, rxn26461; EC 1.16.1.9; MetaCyc RXN0-6941
NADP + H+ + 2 Fe+2 + 2 Siderophore <=> NADPH + 2 Cytochromes-CL-Red
  unnamed reaction, rxn41231; EC 1.16.1.9; MetaCyc RXN0-6555; not balanced as written (CI:-2)
H+ + NAD-P-OR-NOP + 2 Fe2-siderophores <=> 2 Cytochromes-CL-Red + NADH-P-OR-NOP
  unnamed reaction, rxn45867; EC 1.16.1.10; MetaCyc RXN-14961